Left side:
- 2-hexadecanoyl-sn-glycero-3-phosphocholine [2-palmitoyl-sn-glycero-3-phosphocholine]: CHEBI:76078; formula C24H50NO7P, charge 0; SMILES CCCCCCCCCCCCCCCC(=O)O[C@H](CO)COP(=O)([O-])OCC[N+](C)(C)C
- tetracosanoyl-CoA [tetracosanoyl-CoA(4−)]: CHEBI:65052; formula C45H78N7O17P3S, charge -4; SMILES CCCCCCCCCCCCCCCCCCCCCCCC(=O)SCCNC(=O)CCNC(=O)[C@H](O)C(C)(C)COP(=O)([O-])OP(=O)([O-])OC[C@H]1O[C@@H](n2cnc3c(N)ncnc32)[C@H](O)[C@@H]1OP(=O)([O-])[O-]
Right side:
- 1-tetracosanoyl-2-hexadecanoyl-sn-glycero-3-phosphocholine: CHEBI:747772; formula C48H96NO8P, charge 0
- CoA [coenzyme A(4−)]: CHEBI:57287; formula C21H32N7O16P3S, charge -4; SMILES CC(C)(COP(=O)([O-])OP(=O)([O-])OC[C@H]1O[C@@H](n2cnc3c(N)ncnc32)[C@H](O)[C@@H]1OP(=O)([O-])[O-])[C@@H](O)C(=O)NCCC(=O)NCCS
Status: approved, chemically balanced.

Literature: PMID:41478358

These participants make up RHEA:87859: 2-hexadecanoyl-sn-glycero-3-phosphocholine + tetracosanoyl-CoA = 1-tetracosanoyl-2-hexadecanoyl-sn-glycero-3-phosphocholine + CoA
Specific form of: a 2-acyl-sn-glycero-3-phosphocholine + an acyl-CoA = a 1,2-diacyl-sn-glycero-3-phosphocholine + CoA (RHEA:10332)
